Pathway figure: Roles of apoE in normal lung health and respiratory disease
Paper: Emerging Roles of Apolipoprotein E and Apolipoprotein A-I in the Pathogenesis and Treatment of Lung Disease. Xianglan Yao, et al. Am J Respir Cell Mol Biol. 2016 Aug;55(2):159-169. PMC4979372, Figure 2
Candidate Mus musculus genes, from OCR of the figure and alias matching: Apoe, Ldlr, Mmp12

Caption: Roles of apoE in normal lung health and respiratory disease. An apoE/low-density lipoprotein (LDL) receptor (LDLR) pathway modulates developmental alveologenesis in male mice, mucous cell metaplasia, and airway hyperresponsiveness in experimental house dust mite–induced asthma, and internalization of mycobacterial lipids for presentation by antigen-presenting cells, such as dendritic cells. Hypercholesterolemia in Apoe-deficient mice fed a high-fat or Western diet induces lung remodeling responses that may be relevant for the pathogenesis of emphysema, sarcoidosis, pulmonary fibrosis, and pulmonary hypertension. Increased inflammation and oxidative stress in Apoe-deficient mice augments cigarette smoke–induced emphysema and acute lung injury with a variety of causative factors. BALF, bronchoalveolar lavage fluid; MMP, matrix metalloproteinase; SIRT1, sirtuin 1.
